# sertindole
Type: synthetic organic, approved drug

Targets:
- 5-HT1A receptor [HTR1A] (antagonist; pKi 6.4-6.6; human; PMID 9760039, 8935801)
- 5-HT1B receptor [HTR1B] (antagonist; pKi 7.0; human; PMID 8935801)
- 5-HT1D receptor [HTR1D] (antagonist; pKi 7.2; human; PMID 8935801)
- 5-ht1e receptor [HTR1E] (antagonist; pKi 6.4; human; PMID 8935801)
- 5-HT1F receptor [HTR1F] (antagonist; pKi 6.4; human; PMID 8935801)
- 5-HT2A receptor [HTR2A] (antagonist; pKi 9.2-9.4; human; PMID 8935801, 12629531, 12176106)
- 5-HT2C receptor [HTR2C] (antagonist, inverse agonist; pKi 9.0-9.2; human; PMID 12629531, 10991983)
- D2 receptor [DRD2] (antagonist; pKi 8.0-8.9; human; PMID 12629531, 12176106)
- D3 receptor [DRD3] (antagonist; pKi 8.0-8.8; human; PMID 8935801, 9430133)
- D4 receptor [DRD4] (antagonist; pKi 7.8-9.1; human; PMID 16135699, 9577836, 9015795)
- H1 receptor [HRH1] (antagonist; pKi 6.9; human; PMID 8935801, 12629531)